very-long-chain acyl-lipid omega-9 desaturase
KEGG ortholog K23119
Symbol: ADS2
EC: 1.14.19.75

## Functional classification
KEGG Orthology (KO) > Not Included in Pathway or Brite > Unclassified: metabolism > Enzymes with EC numbers
Enzymes > 1. Oxidoreductases > 1.14  Acting on paired donors, with incorporation or reduction of molecular oxygen > 1.14.19  With oxidation of a pair of donors resulting in the reduction of O2 to two molecules of water > 1.14.19.75  very-long-chain acyl-lipid omega-9 desaturase

## Genes in model organisms
Arabidopsis thaliana (thale cress): ADS2

## References
Fukuchi-Mizutani M et al. Characterization of delta 9 acyl-lipid desaturase homologues from Arabidopsis thaliana. Plant Cell Physiol 39:247-53 (1998) PMID:9559566
Smith MA et al. Involvement of Arabidopsis ACYL-COENZYME A DESATURASE-LIKE2 (At2g31360) in the biosynthesis of the very-long-chain monounsaturated fatty acid components of membrane lipids. Plant Physiol 161:81-96 (2013) doi:10.1104/pp.112.202325
